7alpha-Hydroxytestosterone (cpd03138) in ModelSEED biochemistry

formula C19H28O3, charge 0, mass 304.0; SMILES C[C@]12CC[C@H]3[C@@H]([C@H](O)C=C4CC(=O)CC[C@@]43C)[C@@H]1CC[C@@H]2O; InChIKey KYWSSJFPJNVQBQ-JUKXBMAYSA-N

KEGG C05291

Formed in:
- O2 + Testosterone + Reduced flavoprotein <=> H2O + 7alpha-Hydroxytestosterone + Oxidized flavoprotein (rxn06176, EC 1.14.14.1)
Consumed in:
- 7alpha-Hydroxytestosterone + A <=> 7alpha-Hydroxyandrostenedione + AH2 (rxn06779)